Organism: Nostoc punctiforme (strain ATCC 29133 / PCC 73102)

Sub-pathway: L-isoleucine from 2-oxobutanoate
Step 2 of 4: Ketol-acid reductoisomerase (NADP(+)), gene ilvC (Npun_F3618), UniProt B2J2U6, EC 1.1.1.86
  (2R)-2,3-dihydroxy-3-methylbutanoate + NADP(+) = (2S)-2-acetolactate + NADPH + H(+) [RHEA:22068]
  (2R,3R)-2,3-dihydroxy-3-methylpentanoate + NADP(+) = (S)-2-ethyl-2-hydroxy-3-oxobutanoate + NADPH + H(+) [RHEA:13493]
  Cofactors: Mg(2+)
  Function: Involved in the biosynthesis of branched-chain amino acids (BCAA). Catalyzes an alkyl-migration followed by a ketol-acid reduction of (S)-2-acetolactate (S2AL) to yield (R)-2,3-dihydroxy-isovalerate. In the isomerase reaction, S2AL is rearranged via a Mg-dependent methyl migration to produce 3-hydroxy-3-methyl-2-ketobutyrate (HMKB). In the reductase reaction, this 2-ketoacid undergoes a metal-dependent reduction by NADPH to yield (R)-2,3-dihydroxy-isovalerate.
  Evidence for the pathway: by sequence model
Step 3 of 4: Dihydroxy-acid dehydratase, gene ilvD (Npun_R3783), UniProt B2J456, EC 4.2.1.9
  (2R)-2,3-dihydroxy-3-methylbutanoate => 3-methyl-2-oxobutanoate + H2O [RHEA:24809]
  (2R,3R)-2,3-dihydroxy-3-methylpentanoate => (S)-3-methyl-2-oxopentanoate + H2O [RHEA:27694]
  Cofactors: [2Fe-2S] cluster, Mg(2+)
  Evidence for the pathway: by sequence model

Pathway: L-isoleucine biosynthesis (amino-acid biosynthesis) in Nostoc punctiforme (strain ATCC 29133 / PCC 73102).
